Organism: Homo sapiens
EC: 2.5.1.18
Copies in the complex: 2

## Function
Conjugation of reduced glutathione to a wide number of exogenous and endogenous hydrophobic electrophiles.

## Reactions catalysed
Aldophosphamide + Glutathione => 4-Glutathionyl cyclophosphamide + Water

Enzyme or complex: Glutathione S-transferase A2 (GSTA2, UniProt P09210)